Caption: Proposed Pathway for the One-Pot Synthesis of Pinacol Arylboronates from Amine-Boranes
Paper: Aminoboranes via Tandem Iodination/Dehydroiodination for One-Pot Borylation. P. Veeraraghavan Ramachandran, et al. ACS Omega. 2022 Apr 26;7(16):14377-14389. PMC9089688, S3
Pathway figure: Proposed Pathway for the One-Pot Synthesis of Pinacol Arylboronates from Amine-Boranes
